Level of organisation: Cellular
Cell type: eukaryotic cell
Component: process ketosis (D007662), action decreased
Upstream events: Decreased, PPARalpha transactivation of gene expression; Fatty Acid Beta Oxidation, Decreased
Downstream events: Not Increased, Circulating Ketone Bodies
Taxa (evidence): Mus musculus (high), Homo sapiens (high)
Life stages: Not Otherwise Specified, Adults (high)
Sex: Male (high), Female (high)

Name: Decreased, Ketogenesis (production of ketone bodies)
Key event 861, AOP-Wiki

Part of:
- Antagonist binding to PPARα leading to body-weight loss (AOP 6, as key event)

How it works:
PPARα acts as a transcriptional activator for many of the genes involved in ketogenesis (Desvergne and Wahili 1999, Kersten 2014). Thus, decreased PPARα nuclear signaling results in decreased transcriptional expression of genes that are regulated by PPARα, and subsequently, decreased expression of the coded proteins and enzymes that ultimately impair ketogenesis. Ketogenesis is critical to supporting general systemic energy homeostasis in fasting events (Cahill 2006, Evans et al 2004, Sengupta et al 2010), thus KE4 becomes important after short term energy stores (glycogen) become limited (Muoio et al 2002). Le May et al (2000) have shown decreased ketogenesis in livers of PPAR null mice linked to impaired mitochondrial hydroxymethylglutaryl-CoA synthase (Hmgcs) gene expression.
Genes Involved: Not only does PPARα regulate the genes that catalyze the upstream production of the raw materials utilized in ketogenesis through fatty acid beta-oxidation (see decreased peroxisomal (KE3) and mitochondrial (KE4) fatty acid beta oxidation, upstream), but also directly induces key enzymes in the ketogenesis pathway including 3-hydroxy-3-methylglutaryl-Coenzyme A synthase 2 (Hmgcs2), 3-hydroxy-3-methylglutaryl-CoA lyase (Hmgcl), and acetyl-CoA acetyltransferase 1 (Acat1, Kersten et al 2014, Le May et al 2000). PPARα is recognized as the master transcriptional activator of ketogenic genes (Sengupta et al 2010, Desvergne and Wahli 1999).
Metabolism Affected: The liver plays a key role in processing the fundamental energy substrate, acetyl-CoA, into metabolic currencies that contribute to the systemic cellular energy needs of the whole organism. The liver represents a key organ involved in systemic energy distribution given its ability to synthesize glucose (an ability shared only with the kidney, Gerich et al 2001) as well as its exclusive role in the generation of ketone bodies (Cahill 2006, Sengupta et al 2010, Kersten 2014). This is especially important for the metabolic energy needs of the brain which can only use glucose and the ketone body, β-hydroxybutyrate for cellular energy production (Cahill 2006, Owen 2005, Kersten 2014). Therefore, ketogenesis is critical to supporting general systemic energy homeostasis in fasting events (Cahill 2006, Evans et al 2004, Sengupta et al 2010). Interference with ketogenesis, for example by PPARα inhibition, has been demonstrated to inhibit β-hydroxybutyrate production (measured in serum) during fasting events in mice (Le May et al 2000, Badman et al 2007, Potthoff 2009, Sengupta et al 2010) and cause hypoketonemia (Muoio et al 2002). The Badman et al (2007) study indicated that metabolism of fatty acid substrates (measured as liver triglycerides) that would otherwise contribute to β-hydroxybutyrate production was additionally inhibited under PPARα knockout.
In a fasting state, humans transition from the use of exogenous glucose to glucose derived from glycogen within 4 hours with a steadily increasing proportion of glucose usage that is derived from gluconeogenesis up to 2 days (Cahill 2006). Beyond 2 days of fasting, ketone body production (β-hydroxybutyrate) increasingly supports the energy demands of the brain (Cahill 2006).

How it is measured or detected:
Methods that have been previously reviewed and approved by a recognized authority should be included in the Overview section above. All other methods, including those well established in the published literature, should be described here. Consider the following criteria when describing each method: 1. Is the assay fit for purpose? 2. Is the assay directly or indirectly (i.e. a surrogate) related to a key event relevant to the final adverse effect in question? 3. Is the assay repeatable? 4. Is the assay reproducible?
The quantification of β-hydroxybutyrate described in Cahill 2006 was measured in a cell-free system catalyzed by D(-)-p-hydroxybutyric dehydrogenase where all components of the reaction [ D(-)-fl-hydroxybutyrate + diphosphopyridine nucleotide + = acetoacetate + reduced diphosphopyridine nucleotide + H+ ] were able to be quantitatively determined (Williamson et al 1962). Serum β-hydroxybutyrate was measured using Stanbio Laboratory small-scale enzymatic assays in Badman et al (2007) and by Wako Chemicals D-3-hydroxybutyric acid kit in Potthoff et al (2009). SMART micro-FPLC (Amersham Biosciences) consisting of a Superose 6 PC 3.2/30 column (Amersham Biosciences) equilibrated in PBS buffer was conducted where triglyceride and cholesterol fractions were investigated by enzymatic assay (Wako Diagnostics) as described in Badman et al (2007). Clinical observations of ketone bodies have been simplified by the development of urine test strips that can provide quantitative values for the ketone bodies aceto-acetate, acetone and 3-hydroxybutyrate using reflectometry (Penders et al 2005). In Le May et al (2000), glucose, L-hydroxybutyrate and acetoacetate concentrations were measured in the neutralized perchloric filtrates by enzymatic methods. In Muoio et al (2002), β-hydroxybutyrate was measured in blood serum comparing wild type and PPARα knockout mice.

Taxonomic applicability:
Evidence was provided for human in Cahill (2006), Owen et al (2005) and Williamson et al (1962). Evidence for mouse was provided in Kersten et al (1999). Comparative investigations of ketone body formation comparing human and mouse is not well established relative to fatty-acid oxidation comparisons.

References:
Badman MK, Pissios P, Kennedy AR, Koukos G, Flier JS, Maratos-Flier E: Hepatic fibroblast growth factor 21 is regulated by PPARalpha and is a key mediator of hepatic lipid metabolism in ketotic states. Cell metabolism 2007, 5(6):426-437.
Cahill Jr., G.F., 2006. Fuel metabolism in starvation. Annual Review of Nutrition 26:1e22.
Desvergne B, Wahli W (1999) Peroxisome proliferator-activated receptors: nuclear control of metabolism. Endocrine Reviews 20(5): 649-688.
Evans RM, Barish GD, Wang YX: PPARs and the complex journey to obesity. Nat Med 2004, 10(4):355-361.
Gerich JE, Meyer C, Woerle HJ, Stumvoll M: Renal gluconeogenesis: its importance in human glucose homeostasis. Diabetes Care 2001, 24(2):382-391.
Kersten S. 2014. Integrated physiology and systems biology of PPARalpha. Molecular Metabolism 2014, 3(4):354-371.
Kersten S, Seydoux J, Peters JM, Gonzalez FJ, Desvergne B, Wahli W: Peroxisome proliferator-activated receptor alpha mediates the adaptive response to fasting. J Clin Invest 1999, 103(11):1489-1498.
Le May et al., 2000. Reduced hepatic fatty acid oxidation in fasting PPARK null mice is due to impaired mitochondrial hydroxymethylglutaryl-CoA synthase gene expression. FEBS Lett. 475: 163-166.
Muoio, D.M., MacLean, P.S., Lang, D.B., Li, S., Houmard, J.A., Way, J.M., Winegar, D.A., Corton, J.C., Dohm, G.L., Kraus, W.E., 2002. Fatty acid homeostasis and induction of lipid regulatory genes in skeletal muscles of peroxisome proliferator-activated receptor (PPAR) alpha knock-out mice. Evidence for compensatory regulation by PPAR delta. J. Biol. Chem. 277, 26089-26097.
Owen OE: Ketone bodies as a fuel for the brain during starvation. Biochem Mol Biol Educ 2005, 33(4):246-251.
Penders J, Fiers T, Giri M, Wuyts B, Ysewyn L, Delanghe JR: Quantitative measurement of ketone bodies in urine using reflectometry. Clin Chem Lab Med 2005, 43(7):724-729.
Potthoff MJ, Inagaki T, Satapati S, Ding X, He T, Goetz R, Mohammadi M, Finck BN, Mangelsdorf DJ,
Kliewer SA et al: FGF21 induces PGC-1α and regulates carbohydrate and fatty acid metabolism during the adaptive starvation response. Proceedings of the National Academy of Sciences 2009, 106(26):10853-10858.
Sengupta S, Peterson TR, Laplante M, Oh S, Sabatini DM: mTORC1 controls fasting-induced ketogenesis and its modulation by ageing. Nature 2010, 468(7327):1100-1104.
Williamson DH, Mellanby J, Krebs HA: Enzymic determination of d(−)-β-hydroxybutyric acid and acetoacetic acid in blood. Biochem J 1962, 82(1):90-96.